Pathway figure: Glutathione and Transsulfuration in Alcohol-Associated Tissue Injury and Carcinogenesis
Paper: Glutathione and Transsulfuration in Alcohol-Associated Tissue Injury and Carcinogenesis. Ying Chen, et al. Adv Exp Med Biol. 2018;1032:37-53. PMC6743726, F2
Automatic matches of the figure's words to Homo sapiens gene names (unchecked): HLA-DRB1, BHMT, CBS
Automatic matches of the figure's words to Mus musculus gene names (unchecked): thf, Bhmt, Cbs

Caption: In the liver, the transsulfuration pathway connects transmethylation cycle (methionine cycle) to glutathione (GSH) biosynthesis. Methionine forms S-adenosylmethionine (SAM), the major biological methyl donor, by the action of methionine adenosyltransferase (MAT). SAM is then converted to S-adenosylhomocysteine (SAH) by the actions of various methyltransferases (MTs). These MTs transfer the methyl group to accepting molecules (e.g., DNA, RNA and proteins) undergoing methylation. Homocysteine is derived from the hydrolysis of SAH by the action of SAH hydrolase (SAHH). In the methionine cycle, methionine can be regenerated from homocysteine by one of two remethylation pathways. In one pathway (1), methionine synthase (MS) catalyzes the transfer of a methyl group from N5-methyltetrahydrofolate (MTHF) to homocysteine creating methionine and tetrahydrofolate (THF); this reaction requires vitamin B12 (B12) as a cofactor. In the other pathway (2), betaine is the source of the methyl group transferred to homocysteine, which is catalyzed by a zinc (Zn)-dependent enzyme, betaine homocysteine methyltransferase (BHMT). The transsulfuration pathway starts with homocysteine being irreversibly converted to cystathionine by the enzyme cystathionine-β-synthase (CBS). Cystathionine is further converted to cysteine by cystathionine-γ-lyase (CL). Cysteine can then feed GSH biosynthesis
